# ecpR regulon

Organism: Escherichia coli str. K-12 substr. MG1655
Source: Abasy Atlas

Activated targets (2):
- ecpR (b0294), MatA DNA-binding transcriptional dual regulator: strong evidence
- ecpA (b0293), E. coli common pilus - major subunit; cryptic: strong evidence

Repressed targets (7):
- tcyJ, cystine ABC transporter periplasmic binding protein: strong evidence
- fliX, ncRNA: strong evidence
- fliZ (b1921), FliZ DNA-binding transcriptional regulator: strong evidence
- flhC (b1891), FlhC: strong evidence
- flhD (b1892), FlhD: strong evidence
- fliA (b1922), RNA polymerase, sigma 28 (sigma F) factor: strong evidence
- fliC (b1923), flagellar biosynthesis; flagellin, filament structural protein: strong evidence

Regulator gene: b0294, DNA-binding transcriptional dual regulator MatA
